MNXR166019: protein-histidine N-methyltransferase

Reaction: N(tele)-methyl-L-histidyl-[protein] + S-adenosyl-L-homocysteine = L-histidyl-[protein] + S-adenosyl-L-methionine
Not balanced or not checked.
EC numbers: 2.1.1.85 (protein-histidine N-methyltransferase)

The same reaction in each source database:
- Rhea 19369: L-histidyl-[protein] + S-adenosyl-L-methionine = N(tele)-methyl-L-histidyl-[protein] + S-adenosyl-L-homocysteine + H(+)
